Models of respiratory rhythm generation in the Pre-Botzinger complex. II. Populations of coupled pacemaker neurons (CellML model, repository biosimulations/biosimulations-physiome)

Publication: PMID 10400967

This CellML model represents a neuronal network with 10 cells. The model runs in OpenCell (but not in COR as it is a CellML 1.1 model). The units have been checked and they are consistent. It's unlikely that the CellML model perfectly replicates the results of the published model as in the paper, the values of g_syn_e were randomly selected from a normal distribution. Because random sampling can't yet be described in CellML the values of g_syn_e have all been set to 0.1nS in the current model.
ABSTRACT: We have proposed models for the ionic basis of oscillatory bursting of respiratory pacemaker neurons in the Pre-Botzinger complex. In this paper, we investigate the frequency control and synchronization of these model neurons when coupled by excitatory amino-acid-mediated synapses and controlled by convergent synaptic inputs modeled as tonic excitation. Simulations of pairs of identical cells reveal that increasing tonic excitation increases the frequency of synchronous bursting, while increasing the strength of excitatory coupling between the neurons decreases the frequency of synchronous bursting. Low levels of coupling extend the range of values of tonic excitation where synchronous bursting is found. Simulations of a heterogeneous population of 50-500 bursting neurons reveal coupling effects similar to those found experimentally in vitro: coupling increases the mean burst duration and decreases the mean burst frequency. Burst synchronization occurred over a wide range of intrinsic frequencies (0.1-1 Hz) and even in populations where as few as 10% of the cells were intrinsically bursting. Weak coupling, extreme parameter heterogeneity, and low levels of depolarizing input could contribute to the desynchronization of the population and give rise to quasiperiodic states. The introduction of sparse coupling did not affect the burst synchrony, although it did make the interburst intervals more irregular from cycle to cycle. At a population level, both parameter heterogeneity and excitatory coupling synergistically combine to increase the dynamic input range: robust synchronous bursting persisted across a much greater range of parameter space (in terms of mean depolarizing input) than that of a single model cell. This extended dynamic range for the bursting cell population indicates that cellular heterogeneity is functionally advantageous. Our modeled system accounts for the range of intrinsic frequencies and spiking patterns of inspiratory (I) bursting cells found in the Pre-Botzinger complex in neonatal rat brain stem slices in vitro. There is a temporal dispersion in the spiking onset times of neurons in the population, predicted to be due to heterogeneity in intrinsic neuronal properties, with neurons starting to spike before (pre-I), with (I), or after (late-I) the onset of the population burst. Experimental tests for a number of the model's predictions are proposed.
The original paper reference is cited below:
Models of respiratory rhythm generation in the Pre-Botzinger complex. II. Populations Of coupled pacemaker neurons, Butera RJ Jr, Rinzel J, Smith JC, 1999, Journal of Neurophysiology, 82, 398-415. PubMed ID: 10400967

Component synaptic_coupling
  values: g_syn_e_1_2 = 0.1 nanoS, g_syn_e_1_3 = 0.1 nanoS, g_syn_e_1_4 = 0.1 nanoS, g_syn_e_1_5 = 0.1 nanoS, g_syn_e_1_6 = 0.1 nanoS, g_syn_e_1_7 = 0.1 nanoS, g_syn_e_1_8 = 0.1 nanoS, g_syn_e_1_9 = 0.1 nanoS, g_syn_e_1_10 = 0.1 nanoS, g_syn_e_2_1 = 0.1 nanoS, g_syn_e_2_3 = 0.1 nanoS, g_syn_e_2_4 = 0.1 nanoS, g_syn_e_2_5 = 0.1 nanoS, g_syn_e_2_6 = 0.1 nanoS, g_syn_e_2_7 = 0.1 nanoS, g_syn_e_2_8 = 0.1 nanoS, g_syn_e_2_9 = 0.1 nanoS, g_syn_e_2_10 = 0.1 nanoS, g_syn_e_3_1 = 0.1 nanoS, g_syn_e_3_2 = 0.1 nanoS, g_syn_e_3_4 = 0.1 nanoS, g_syn_e_3_5 = 0.1 nanoS, g_syn_e_3_6 = 0.1 nanoS, g_syn_e_3_7 = 0.1 nanoS, g_syn_e_3_8 = 0.1 nanoS, g_syn_e_3_9 = 0.1 nanoS, g_syn_e_3_10 = 0.1 nanoS, g_syn_e_4_1 = 0.1 nanoS, g_syn_e_4_2 = 0.1 nanoS, g_syn_e_4_3 = 0.1 nanoS, g_syn_e_4_5 = 0.1 nanoS, g_syn_e_4_6 = 0.1 nanoS, g_syn_e_4_7 = 0.1 nanoS, g_syn_e_4_8 = 0.1 nanoS, g_syn_e_4_9 = 0.1 nanoS, g_syn_e_4_10 = 0.1 nanoS, g_syn_e_5_1 = 0.1 nanoS, g_syn_e_5_2 = 0.1 nanoS, g_syn_e_5_3 = 0.1 nanoS, g_syn_e_5_4 = 0.1 nanoS, g_syn_e_5_6 = 0.1 nanoS, g_syn_e_5_7 = 0.1 nanoS, g_syn_e_5_8 = 0.1 nanoS, g_syn_e_5_9 = 0.1 nanoS, g_syn_e_5_10 = 0.1 nanoS, g_syn_e_6_1 = 0.1 nanoS, g_syn_e_6_2 = 0.1 nanoS, g_syn_e_6_3 = 0.1 nanoS, g_syn_e_6_4 = 0.1 nanoS, g_syn_e_6_5 = 0.1 nanoS, g_syn_e_6_7 = 0.1 nanoS, g_syn_e_6_8 = 0.1 nanoS, g_syn_e_6_9 = 0.1 nanoS, g_syn_e_6_10 = 0.1 nanoS, g_syn_e_7_1 = 0.1 nanoS, g_syn_e_7_2 = 0.1 nanoS, g_syn_e_7_3 = 0.1 nanoS, g_syn_e_7_4 = 0.1 nanoS, g_syn_e_7_5 = 0.1 nanoS, g_syn_e_7_6 = 0.1 nanoS, g_syn_e_7_8 = 0.1 nanoS, g_syn_e_7_9 = 0.1 nanoS, g_syn_e_7_10 = 0.1 nanoS, g_syn_e_8_1 = 0.1 nanoS, g_syn_e_8_2 = 0.1 nanoS, g_syn_e_8_3 = 0.1 nanoS, g_syn_e_8_4 = 0.1 nanoS, g_syn_e_8_5 = 0.1 nanoS, g_syn_e_8_6 = 0.1 nanoS, g_syn_e_8_7 = 0.1 nanoS, g_syn_e_8_9 = 0.1 nanoS, g_syn_e_8_10 = 0.1 nanoS, g_syn_e_9_1 = 0.1 nanoS, g_syn_e_9_2 = 0.1 nanoS, g_syn_e_9_3 = 0.1 nanoS, g_syn_e_9_4 = 0.1 nanoS, g_syn_e_9_5 = 0.1 nanoS, g_syn_e_9_6 = 0.1 nanoS, g_syn_e_9_7 = 0.1 nanoS, g_syn_e_9_8 = 0.1 nanoS, g_syn_e_9_10 = 0.1 nanoS, g_syn_e_10_1 = 0.1 nanoS, g_syn_e_10_2 = 0.1 nanoS, g_syn_e_10_3 = 0.1 nanoS, g_syn_e_10_4 = 0.1 nanoS, g_syn_e_10_5 = 0.1 nanoS, g_syn_e_10_6 = 0.1 nanoS, g_syn_e_10_7 = 0.1 nanoS, g_syn_e_10_8 = 0.1 nanoS, g_syn_e_10_9 = 0.1 nanoS
  sum_g_syn_e_s = g_syn_e_1_2 * s1 + g_syn_e_1_3 * s1 + g_syn_e_1_4 * s1 + g_syn_e_1_5 * s1 + g_syn_e_1_6 * s1 + g_syn_e_1_7 * s1 + g_syn_e_1_8 * s1 + g_syn_e_1_9 * s1 + g_syn_e_1_10 * s1 + g_syn_e_2_1 * s2 + g_syn_e_2_3 * s2 + g_syn_e_2_4 * s2 + g_syn_e_2_5 * s2 + g_syn_e_2_6 * s2 + g_syn_e_2_7 * s2 + g_syn_e_2_8 * s2 + g_syn_e_2_9 * s2 + g_syn_e_2_10 * s2 + g_syn_e_3_1 * s3 + g_syn_e_3_2 * s3 + g_syn_e_3_4 * s3 + g_syn_e_3_5 * s3 + g_syn_e_3_6 * s3 + g_syn_e_3_7 * s3 + g_syn_e_3_8 * s3 + g_syn_e_3_9 * s3 + g_syn_e_3_10 * s3 + g_syn_e_4_1 * s4 + g_syn_e_4_2 * s4 + g_syn_e_4_3 * s4 + g_syn_e_4_5 * s4 + g_syn_e_4_6 * s4 + g_syn_e_4_7 * s4 + g_syn_e_4_8 * s4 + g_syn_e_4_9 * s4 + g_syn_e_4_10 * s4 + g_syn_e_5_1 * s5 + g_syn_e_5_2 * s5 + g_syn_e_5_3 * s5 + g_syn_e_5_4 * s5 + g_syn_e_5_6 * s5 + g_syn_e_5_7 * s5 + g_syn_e_5_8 * s5 + g_syn_e_5_9 * s5 + g_syn_e_5_10 * s5 + g_syn_e_6_1 * s6 + g_syn_e_6_2 * s6 + g_syn_e_6_3 * s6 + g_syn_e_6_4 * s6 + g_syn_e_6_5 * s6 + g_syn_e_6_7 * s6 + g_syn_e_6_8 * s6 + g_syn_e_6_9 * s6 + g_syn_e_6_10 * s6 + g_syn_e_7_1 * s7 + g_syn_e_7_2 * s7 + g_syn_e_7_3 * s7 + g_syn_e_7_4 * s7 + g_syn_e_7_5 * s7 + g_syn_e_7_6 * s7 + g_syn_e_7_8 * s7 + g_syn_e_7_9 * s7 + g_syn_e_7_10 * s7 + g_syn_e_8_1 * s8 + g_syn_e_8_2 * s8 + g_syn_e_8_3 * s8 + g_syn_e_8_4 * s8 + g_syn_e_8_5 * s8 + g_syn_e_8_6 * s8 + g_syn_e_8_7 * s8 + g_syn_e_8_9 * s8 + g_syn_e_8_10 * s8 + g_syn_e_9_1 * s9 + g_syn_e_9_2 * s9 + g_syn_e_9_3 * s9 + g_syn_e_9_4 * s9 + g_syn_e_9_5 * s9 + g_syn_e_9_6 * s9 + g_syn_e_9_7 * s9 + g_syn_e_9_8 * s9 + g_syn_e_9_10 * s9 + g_syn_e_10_1 * s10 + g_syn_e_10_2 * s10 + g_syn_e_10_3 * s10 + g_syn_e_10_4 * s10 + g_syn_e_10_5 * s10 + g_syn_e_10_6 * s10 + g_syn_e_10_7 * s10 + g_syn_e_10_8 * s10 + g_syn_e_10_9 * s10